Pathway figure: Interaction between serotonin, Gamma-aminobutyric acid, substance P, adenosine and gastric cancer
Paper: Advances in the study of the relationship between neurotransmitters and gastric cancer. You-Zhao Liu, et al. World J Gastroenterol. 2025 Nov 28;31(44). PMC12679002, F3
Automatic matches of the figure's words to Homo sapiens gene names (unchecked): ADO, MTOR, ABCD1, CCND1, IFNG

Caption: The interaction between serotonin, γ-aminobutyric acid, substance P, adenosine and gastric cancer. Neurotransmitters from the monoamine, amino acid, peptide, and purine classes—namely serotonin (5-HT), γ-aminobutyric acid (GABA), substance P (SP), and adenosine (ADO)—interact with overexpressed receptors on gastric carcinoma cells, leading to the activation of distinct intracellular signaling networks. In particular, 5-HT engages HTR2B to stimulate the PI3K pathway, which supports cellular survival and proliferation while suppressing ferroptosis and apoptosis; through HTR1D, it further drives proliferative activity. GABA primarily connects with MAPK signaling, thereby fostering tumor expansion and metabolic reprogramming. SP triggers immune mediators such as IL-2, amplifying inflammatory responses. ADO, acting via A2A/B-dependent PI3K signaling, promotes tumor development and upregulates PD-L1 expression, enabling immune escape. Collectively, these ligand-receptor interactions initiate pathway-specific cascades that converge on hallmark tumor phenotypes, including growth, migration, invasion, and immune modulation, highlighting their diverse contributions to gastric carcinoma progression (by figdraw.com, Supplementary material). 5-HT: Serotonin; GABA: Γ-aminobutyric acid; SP: Substance P; ADO: Adenosine; TME: Tumor microenvironment
